EC 2.7.7.52: RNA uridylyltransferase (BRENDA) (part 1 of 3)
Reaction: UTP + RNAn = diphosphate + RNAn+1
Class: Transferases > Transferring phosphorus-containing groups > Nucleotidyltransferases
Synonyms: 3' terminal uridylyl transferase, 3'-terminal uridylyl transferase 1, MEAT1, mitochondrial editosome-like complex associated TUTase 1, More, RET, RET1, RET2, RNA editing TUTase, RNA silencing protein 1, Rsp1, TbMP57 TUTase, TbTUT3, TbTUT4, terminal RNA uridylyltransferase, terminal U transferase (TUTase), terminal uridylyl transferase, terminal uridylyltransferase, TUT, TUT1, TUT4, TUT7, TUTase, TUTase 1, TUTase 2, TUTase 3, TUTase 4, U6-TUTase, uridylyltransferase, terminal, Zcchc11, ZCCHC6

Protein in Trypanosoma brucei: studied in [Aphasizhev 2002, Aphasizhev 2004, Nebohacova 2004, Aphasizhev 2007, Zhelonkina 2006, Aphasizhev 2008, Ringpis 2010a, Ringpis 2010b, Aphasizheva 2010]; editosome protein TbMP57, distinct from mitochondrial enzyme form, i.e. TbTUTase 108 [Ernst 2003]; RET1 and RET2, i.e. RNA editing TUTases 1 and 2, as components of different editing complexes [Aphasizhev 2003, Gott 2003]; TUT4 (Q381M1) (TUT4 (Q381M1): isozyme TUT4) [Stagno 2007]; MEAT1 (C7AJA4) [Stagno 2010]
Reaction and mechanism in Trypanosoma brucei: UTP + RNAn = diphosphate + RNAn+3'-U (mechanism, uridine insertion in the editing process) [Gott 2003]
Natural substrates and products in Trypanosoma brucei: UTP + RNAn -> diphosphate + RNAn+1 [Aphasizhev 2002, Stagno 2007]; UTP + RNAn -> diphosphate + RNAn+1 (addition of primarily single U to single-stranded RNA, addition of the number of Us specified by a guide RNA to insertion editing-like substrates) [Ernst 2003]; down-regulation of RET1, but not of RET2, affects length distribution of gRNA 3' oligo(U) tails [Aphasizhev 2003]; UTP + RNAn -> diphosphate + RNAn+1 (addition of non-coded poly(U) tail to gRNAs) [Aphasizhev 2003, Gott 2003]; reduction of isozyme RET1 leads to decrease in edited RNA and inhibited growth, lowers the uridine insertion and leads predominantly to shorter gRNAs [Gott 2003]; down-regulation of isozyme RET2 inhibits growth and in vivo uridine insertion, but has no effect on the length of gRNAs [Gott 2003]; many editing changes are developmentally regulated [Gott 2003]; UTP + RNAn -> diphosphate + RNAn+1 (involved in uridine insertion in the editing process of RNA) [Gott 2003]; UTP + RNAn -> diphosphate + RNAn+1 (responsible for post-transcriptional RNA editing process of mitochondrial transcripts in kinetoplastid protozoans) [Gott 2003]; Inhibition of RNA editing by down-regulation of expression of the mitochondrial RNA editing TUTase 1 by RNA interference has profound effects on kinetoplast biogenesis in Trypanosoma brucei procyclic cells. De novo synthesis of the apocytochrome b and cytochrome oxidase subunit I proteins is no longer detectable after 3 days of RNAi. The effect on protein synthesis correlates with a decline in the levels of the assembled mitochondrial respiratory complexes III and IV, and also with cyanide-sensitive oxygen uptake. The steady-state levels of nuclear-encoded subunits of complexes III and IV are also significantly decreased. Because the levels of the corresponding mRNAs are not affected, the observed effect is likely due to an increased turnover of these imported mitochondrial proteins. This induced protein degradation is selective for components of complexes III and IV, because little effect is observed on components of the F1-F0 -ATPase complex and on several other mitochondrial proteins [Nebohacova 2004]; post-transcriptional uridylylation of guide RNAs by RNA editing TUTase 1 or RET1, a multi-functional RNA processing enzyme, and U-insertion mRNA editing by RNA editing TUTase 2 or RET2, biological functions of TUT isozymes, RNA processing in mitochondria of trypanosomes, detailed overview [Aphasizhev 2008]
Substrates and products in Trypanosoma brucei: ATP + RNAn -> diphosphate + RNAn+1 (editosomal enzyme form, no activity) [Ernst 2003]; CTP + RNAn -> diphosphate + RNAn+1 (editosomal enzyme form, no activity) [Ernst 2003]; GTP + RNAn -> diphosphate + RNAn+1 (editosomal enzyme form, no activity) [Ernst 2003]; UTP + RNAn -> diphosphate + RNAn+1 (editosomal enzyme form shows preference for a 3' terminal A or G, while the mitochondrial enzyme form does not) [Ernst 2003]; UTP + RNAn -> diphosphate + RNAn+1 (mitochondrial enzyme form adds Us at the 3' and the 5' end of the RNA) [Ernst 2003]; UTP + RNAn -> diphosphate + RNAn+1 (the mitochondrial enzyme adds a single U to the 3'-end of single-stranded RNA) [Aphasizhev 2003]; UTP + RNAn -> diphosphate + RNAn+1 (kinetoplast RNA) [Gott 2003]; UTP + RNAn -> diphosphate + RNAn+1 [Aphasizhev 2004, Aphasizhev 2007, Ringpis 2010a]; TUT4 substrate specificity toward nucleoside triphosphate substrates with a synthetic 5'-radiolabeled 24-mer RNA as a primer, in presence of Mg2+ ions TUT4 preferentially incorporates uridylyl residues but the reaction with CTP is also detectable, TbTUT4 incorporates only one deoxynucleotide into RNA, overview. UTP binding site structure and structure-activity analysis [Stagno 2007]; UTP + RNAn -> diphosphate + RNAn+1 (a template-independent RNA nucleotidyltransferases that specifically recognize UTP, it possesses conserved catalytic and UTP recognition domains. A single nucleoside triphosphate is bound in the active site by a complex network of interactions between amino acid residues, a magnesium ion and highly ordered water molecules with the UTPs base, ribose and phosphate moieties, structure-function analysis, overview) [Stagno 2007]; UTP + RNAn -> diphosphate + RNAn+1 (TbMP57 TUTase, an enzyme thought to act exclusively in U-insertion, can also function within the U-deletion cycle, after cleavage and 3'-U-exo but before U-deletional cycle) [Zhelonkina 2006]; UTP recognition mechanism, overview. UTP specificity is determined primarily by the two closely positioned carboxylic residues, D297/D421 and E300/E424, which coordinate a crucial water molecule indicated in TUT4/RET2, uracil base interactions with invariant amino acids N147, S148, Y189, D297, E300 of TUT4. The NTD-CTD bi-domain catalytic modules shared by TUTases and non-canonical poly(A) polymerases, ncPAPs, are quite promiscuous in NTP binding, NTP selectivity of TUTase-like catalytic modules, RNA specificity, overview [Aphasizhev 2008]
Substrates and products in Trypanosoma brucei: recombinant RET2 catalyzes a faithful editing on gapped precleaved double-stranded RNA substrates, and this reaction requires an internal monophosphate group at the 5' end of the mRNA 3' cleavage fragment. RET2 processivity is limited to insertion of three U residues. Incorporation into the RNA editing core complex RECC allows filling of longer gaps similar to those observed in vivo. Monomeric and RECC-embedded enzymes display a similar bimodal activity, the distributive insertion of a single uracil is followed by a processive extension limited by the number of guiding nucleotides. The distributive +1 insertion creates a substrate for the processive gap-filling reaction. Upon base-pairing of the +1 extended 5' cleavage fragment with a guiding nucleotide, this substrate is recognized by RET2 in a different mode compared to the product of the initial nucleolytic cleavage. Therefore, RET2 distinguishes base pairs in gapped RNA substrates [Ringpis 2010a]; UTP + RNAn containing a terminal U residue -> diphosphate + RNAn+1 [Ringpis 2010a]; UTP + RNAn -> diphosphate + RNAn+1 (invariant arginine residues 144 and 435 positioned in the vicinity of the UTP-binding site are critical for isoform RET2 activity on single-stranded and double-stranded RNAs, as well as function in vivo. Recognition of a double-stranded RNA, which resembles a guide RNA/mRNA duplex, is further facilitated by multipoint contacts across the RET2-specific middle domain) [Ringpis 2010b]; UTP + RNAn containing a terminal G residue -> diphosphate + RNAn+1 (substrate dsRNA) [Ringpis 2010b]; UTP + RNAn containing a terminal U residue -> diphosphate + RNAn+1 (substrate dsRNA) [Ringpis 2010b]; isoform RET1 adds U tails to gRNAs, rRNAs, and selected mRNAs and contributes U residues into A/U heteropolymers. Isoform RET1's terminal uridylyl transferase activity is required for the nucleolytic processing of gRNA, rRNA, and mRNA precursors. The U tails presence does not affect the stability of gRNAs and rRNAs, while transcript-specific uridylylation triggers 3' to 5' mRNA decay. The minicircle-encoded antisense transcripts, which are stabilized by RET1-catalyzed uridylylation, may direct a nucleolytic cleavage of multicistronic precursors [Aphasizheva 2010]
Metals and ions in Trypanosoma brucei: KCl (stimulated by concentrations up to 50 mM) [Aphasizhev 2004]; Mg2+ (optimum: 0.5 mM) [Aphasizhev 2004]; Ca2+ (influences the TUT4 conformation) [Stagno 2007]; K+ [Stagno 2007]; Mg2+ (maximal activity at 2 mM Mg2+) [Stagno 2007]; Mg2+ (increases the UTP substrate specificity of TUT4 and influences the enzyme conformation) [Stagno 2007]; Mn2+ (replacement of magnesium with manganese leads to a dramatic stimulation of processivity and partial loss of selectivity for UTP) [Stagno 2007]; divalent cations essential for catalysis [Stagno 2007]; Mg2+ (assay with 10 mM Mg2+) [Aphasizhev 2007]
Activators (+) in Trypanosoma brucei: protein TbMP81 (editosome protein, interaction enhances the enzyme activity) [Ernst 2003]
Inhibitors (-) in Trypanosoma brucei: RNA interference, i.e. RNAi, induced by tetracyclines causes down-regulation of RET1 and RET2 expression in vitro and in vivo [Aphasizhev 2002, Aphasizhev 2003]
KM in Trypanosoma brucei: 36-48 mM for UTP [Aphasizhev 2004]; steady-state enzyme kinetics, overview [Stagno 2007]; 0.0002 mM for RNAn [Stagno 2007]; 0.0002 mM for RNAn (mutant S148A) [Stagno 2007]; 0.0003 mM for RNAn (mutant S188A) [Stagno 2007]; 0.0004 mM for UTP (mutant R307A) [Stagno 2007]; 0.001 mM for UTP [Stagno 2007]; 0.001 mM for UTP (mutant R141A) [Stagno 2007]; 0.0028 mM for UTP (mutant R121A) [Stagno 2007]; 0.01 mM for RNAn (mutant R307A) [Stagno 2007]; 0.0139 mM for UTP (mutant D297N) [Stagno 2007]; 0.0213 mM for UTP (mutant Y189F) [Stagno 2007]; 0.034 mM for UTP (mutant S188A) [Stagno 2007]; 0.0726 mM for RNAn (mutant R141A) [Stagno 2007]; 0.0873 mM for UTP (mutant S148A) [Stagno 2007]; 0.1153 mM for UTP (mutant N147A) [Stagno 2007]; 0.132 mM for RNAn (mutant R121A) [Stagno 2007]; 0.1728 mM for UTP (mutant D297A) [Stagno 2007]; 0.3084 mM for UTP (mutant E300A) [Stagno 2007]; 0.0004 mM for RNAn (RNA editing core complex RECC, pH 8.0, temperature not specified in the publication) [Ringpis 2010a]; 0.0025 mM for RNAn (recombinant enzyme, pH 8.0, temperature not specified in the publication) [Ringpis 2010a]; 0.0126 mM for RNAn containing a terminal U residue (recombinant enzyme, pH 8.0, temperature not specified in the publication) [Ringpis 2010a]; 0.0208 mM for RNAn containing a terminal U residue (RNA editing core complex RECC, pH 8.0, temperature not specified in the publication) [Ringpis 2010a]; 0.0005 mM for UTP (mutant V271R/C83F, cosubstrate RNAn containing a terminal G residue, pH 8.0, temperature not specified in the publication) [Ringpis 2010b]; 0.0006 mM for UTP (mutant C83F, cosubstrate RNAn containing a terminal G residue, pH 8.0, temperature not specified in the publication) [Ringpis 2010b]; 0.0025 mM for UTP (wild-type, cosubstrate RNAn containing a terminal G residue, pH 8.0, temperature not specified in the publication) [Ringpis 2010b]; 0.0026 mM for UTP (mutant C83F, cosubstrate RNAn containing a terminal U residue, pH 8.0, temperature not specified in the publication) [Ringpis 2010b]; 0.0028 mM for UTP (mutant V271R, cosubstrate RNAn containing a terminal G residue, pH 8.0, temperature not specified in the publication) [Ringpis 2010b]; 0.003 mM for UTP (mutant V271R/C83F, cosubstrate RNAn containing a terminal U residue, pH 8.0, temperature not specified in the publication) [Ringpis 2010b]; 0.0081 mM for UTP (mutant K149A, cosubstrate RNAn containing a terminal G residue, pH 8.0, temperature not specified in the publication) [Ringpis 2010b]
KM in Trypanosoma brucei: 0.0126 mM for UTP (wild-type, cosubstrate RNAn containing a terminal U residue, pH 8.0, temperature not specified in the publication) [Ringpis 2010b]; 0.0209 mM for UTP (mutant V271R, cosubstrate RNAn containing a terminal U residue, pH 8.0, temperature not specified in the publication) [Ringpis 2010b]
kcat in Trypanosoma brucei: 0.000033 s-1 for UTP (mutant R121A) [Stagno 2007]; 0.0000666 s-1 for UTP (mutant D297N) [Stagno 2007]; 0.00011 s-1 for UTP (mutant R141A) [Stagno 2007]; 0.000133 s-1 for UTP (mutant R307A) [Stagno 2007]; 0.00033 s-1 for UTP (mutant D297A) [Stagno 2007]; 0.0005 s-1 for UTP (mutant S188A) [Stagno 2007]; 0.00166 s-1 for RNA (mutant S188A) [Stagno 2007]; 0.005 s-1 for UTP (mutant N147A) [Stagno 2007]; 0.005 s-1 for RNA (mutant R121A) [Stagno 2007]; 0.0066 s-1 for UTP (mutant E300A) [Stagno 2007]; 0.00833 s-1 for RNA (mutant R307A) [Stagno 2007]; 0.015 s-1 for UTP (mutant Y189F) [Stagno 2007]; 0.0166 s-1 for RNA (mutant S148A) [Stagno 2007]; 0.021 s-1 for UTP (mutant S148A) [Stagno 2007]; 0.0216 s-1 for RNA (mutant R141A) [Stagno 2007]; 0.0003 s-1 for RNAn (recombinant enzyme, pH 8.0, temperature not specified in the publication) [Ringpis 2010a]; 0.0007 s-1 for RNAn (RNA editing core complex RECC, pH 8.0, temperature not specified in the publication) [Ringpis 2010a]; 0.0015 s-1 for RNAn containing a terminal U residue (RNA editing core complex RECC, pH 8.0, temperature not specified in the publication) [Ringpis 2010a]; 0.0033 s-1 for RNAn containing a terminal U residue (recombinant enzyme, pH 8.0, temperature not specified in the publication) [Ringpis 2010a]; 0.00002 s-1 for UTP (mutant K149A, cosubstrate RNAn containing a terminal G residue, pH 8.0, temperature not specified in the publication) [Ringpis 2010b]; 0.00003 s-1 for UTP (mutant V271R, cosubstrate RNAn containing a terminal G residue, pH 8.0, temperature not specified in the publication) [Ringpis 2010b]; 0.00005 s-1 for UTP (mutant C83F, cosubstrate RNAn containing a terminal G residue, pH 8.0, temperature not specified in the publication) [Ringpis 2010b]; 0.00012 s-1 for UTP (mutant V271R/C83F, cosubstrate RNAn containing a terminal G residue, pH 8.0, temperature not specified in the publication) [Ringpis 2010b]; 0.0003 s-1 for UTP (wild-type, cosubstrate RNAn containing a terminal G residue, pH 8.0, temperature not specified in the publication) [Ringpis 2010b]; 0.0012 s-1 for UTP (mutant V271R, cosubstrate RNAn containing a terminal U residue, pH 8.0, temperature not specified in the publication) [Ringpis 2010b]; 0.0015 s-1 for UTP (mutant C83F, cosubstrate RNAn containing a terminal U residue, pH 8.0, temperature not specified in the publication) [Ringpis 2010b]; 0.0018 s-1 for UTP (mutant V271R/C83F, cosubstrate RNAn containing a terminal U residue, pH 8.0, temperature not specified in the publication) [Ringpis 2010b]
kcat in Trypanosoma brucei: 0.003 s-1 for UTP (wild-type, cosubstrate RNAn containing a terminal U residue, pH 8.0, temperature not specified in the publication) [Ringpis 2010b]
kcat/KM in Trypanosoma brucei: 0.067 mM-1 s-1 for RNAn containing a terminal U residue (RNA editing core complex RECC, pH 8.0, temperature not specified in the publication) [Ringpis 2010a]; 0.133 mM-1 s-1 for RNAn (recombinant enzyme, pH 8.0, temperature not specified in the publication) [Ringpis 2010a]; 0.167 mM-1 s-1 for RNAn (RNA editing core complex RECC, pH 8.0, temperature not specified in the publication) [Ringpis 2010a]; 0.267 mM-1 s-1 for RNAn containing a terminal U residue (recombinant enzyme, pH 8.0, temperature not specified in the publication) [Ringpis 2010a]; 0.0053 mM-1 s-1 for UTP (mutant K149A, cosubstrate RNAn containing a terminal G residue, pH 8.0, temperature not specified in the publication) [Ringpis 2010b]; 0.0058 mM-1 s-1 for UTP (mutant V271R, cosubstrate RNAn containing a terminal U residue, pH 8.0, temperature not specified in the publication) [Ringpis 2010b]; 0.0097 mM-1 s-1 for UTP (mutant V271R, cosubstrate RNAn containing a terminal G residue, pH 8.0, temperature not specified in the publication) [Ringpis 2010b]; 0.0567 mM-1 s-1 for UTP (mutant C83F, cosubstrate RNAn containing a terminal U residue, pH 8.0, temperature not specified in the publication) [Ringpis 2010b]; 0.0867 mM-1 s-1 for UTP (mutant C83F, cosubstrate RNAn containing a terminal G residue, pH 8.0, temperature not specified in the publication) [Ringpis 2010b]; 0.117 mM-1 s-1 for UTP (wild-type, cosubstrate RNAn containing a terminal G residue, pH 8.0, temperature not specified in the publication) [Ringpis 2010b]; 0.21 mM-1 s-1 for UTP (mutant V271R/C83F, cosubstrate RNAn containing a terminal G residue, pH 8.0, temperature not specified in the publication) [Ringpis 2010b]; 0.25 mM-1 s-1 for UTP (wild-type, cosubstrate RNAn containing a terminal U residue, pH 8.0, temperature not specified in the publication) [Ringpis 2010b]; 0.6 mM-1 s-1 for UTP (mutant V271R/C83F, cosubstrate RNAn containing a terminal U residue, pH 8.0, temperature not specified in the publication) [Ringpis 2010b]
Function in Trypanosoma brucei: physiological function (isoform RET2 is an integral component of the RNA editing core complex RECC. Interaction of RET2 with RECC is accomplished via a protein-protein contact between its middle domain and structural subunit MP81. The recombinant RET2 catalyzes a faithful editing on gapped precleaved double-stranded RNA substrates, and this reaction requires an internal monophosphate group at the 5' end of the mRNA 3' cleavage fragment. RET2 processivity is limited to insertion of three U residues. Incorporation into the RECC voids the internal phosphate requirement and allows filling of longer gaps similar to those observed in vivo. Monomeric and RECC-embedded enzymes display a similar bimodal activity, the distributive insertion of a single uracil is followed by a processive extension limited by the number of guiding nucleotides) [Ringpis 2010a]; physiological function (isoform RET1 adds U tails to gRNAs, rRNAs, and selected mRNAs and contributes U residues into A/U heteropolymers. Isoform RET1's terminal uridylyl transferase activity is required for the nucleolytic processing of gRNA, rRNA, and mRNA precursors. The U tails presence does not affect the stability of gRNAs and rRNAs, while transcript-specific uridylylation triggers 3' to 5' mRNA decay. The minicircle-encoded antisense transcripts, which are stabilized by RET1-catalyzed uridylylation, may direct a nucleolytic cleavage of multicistronic precursors) [Aphasizheva 2010]
Localisation in Trypanosoma brucei: mitochondrion [Aphasizhev 2002, Ernst 2003, Stagno 2010, Ringpis 2010a]; integral editosome protein, distinct from mitochondrial enzyme form [Ernst 2003]; kinetoplast [Gott 2003]; mitochondrion (2 isozymes RET1 and RET2 in mitochondria editosomes) [Gott 2003]; isozymes are located in 2 different complexes [Gott 2003]; non-mitochondrial localization [Aphasizhev 2004]; cytosol (TUT3 and TUT4) [Aphasizhev 2008]; mitochondrion (TUT1 and TUT2) [Aphasizhev 2008]
Source tissue in Trypanosoma brucei: procyclic form [Nebohacova 2004]; trypanosomoid form [Aphasizhev 2008]
Variants in Trypanosoma brucei: D136A (inactive) [Stagno 2007]; D297A (Km=0.1728 (UTP), kcat=0.00033/sec (UTP)) [Stagno 2007]; D297N (Km=0.0139 (UTP), kcat=0.0000666/sec (UTP)) [Stagno 2007]; D66A (inactive) [Stagno 2007]; D68A (inactive) [Stagno 2007]; E300A (Km=0.3084 (UTP), kcat=0.0066/sec (UTP)) [Stagno 2007]; F52A (inactive) [Stagno 2007]; N147A (Km=0.1153 (UTP), kcat=0.005/sec (UTP)) [Stagno 2007]; R121A (Km=0.0028 (UTP), kcat=0.000033/sec (UTP),Km=0.132 (RNA), kcat= 0.005/sec (RNA)) [Stagno 2007]; R121F (inactive) [Stagno 2007]; R126F (inactive) [Stagno 2007]; R141A (Km=0.001 (UTP), kcat=0.00011/sec (UTP),Km=0.0726 (RNA), kcat= 0.0216/sec (RNA)) [Stagno 2007]; R307A (Km=0.0004 (UTP), kcat=0.000133/sec (UTP), Km=0.01 (RNA), kcat= 0.00833/sec (RNA)) [Stagno 2007]; S148A (Km=0.0873 (UTP), kcat=0.021/sec (UTP), Km=0.0002 (RNA), kcat= 0.0166/sec (RNA)) [Stagno 2007]; S188A (Km=0.034 (UTP), kcat=0.0005/sec (UTP), Km=0.0003 (RNA), kcat= 0.00166/sec (RNA)) [Stagno 2007]; Y189A (inactive) [Stagno 2007]; Y189F (Km=0.0213 (UTP), kcat=0.015/sec (UTP)) [Stagno 2007]; mutations of metal coordinating catalytic aspartic residues D66, D68 and D136, render TUT4 inactive but have no effect on UTP binding [Aphasizhev 2008]; C83F (230% of wild-type activity for transfer to terminal U residue) [Ringpis 2010b]; D97A (complete inactivation of uridylyl transfer) [Ringpis 2010b]; K149A (mutant retains partial activity) [Ringpis 2010b]; R141A (almost complete inactivation of uridylyl transfer) [Ringpis 2010b]; R144A (almost complete inactivation of uridylyl transfer) [Ringpis 2010b]; R435A (almost complete inactivation of uridylyl transfer) [Ringpis 2010b]; V271R (10-20% of wild-type activity) [Ringpis 2010b]; V271R/C83F (240% of wild-type activity for transfer to terminal U residue) [Ringpis 2010b]; Y319A (complete inactivation of uridylyl transfer) [Ringpis 2010b]
Subunits in Trypanosoma brucei: x * 37800, TUT4, crystal structure analysis [Stagno 2007]; TbTUT4 represents a minimal catalytically active RNA uridylyltransferase consisting of only two domains that define the catalytic center at the bottom of the nucleoside triphosphate and RNA substrate binding cleft. The enzyme shows two significantly different conformations: one molecule is in a relatively open apo conformation, whereas the other displays a more compact TUTase-UTP complex, structure-function analysis, overview [Stagno 2007]; in RET1, an extra 150 amino acid insertion constitutes a helix-rich domain essential for activity, the insertion is designated as middle domain, occurs at a conserved site within the catalytic domain and is found in RET1, RET2 and TUT3, but not in TUT4, analysis of Structural diversity of trypanosomal TUTases, overview [Aphasizhev 2008]; isoform RET2 is an integral component of the RNA editing core complex RECC [Ringpis 2010a]
Molecular weight in Trypanosoma brucei: 500000 Da (native PAGE and gel filtration) [Aphasizhev 2002]; 700000 Da (RNA-stabilized higher complexed form, native PAGE and glycerol gradient sedimentation) [Aphasizhev 2002]; 500000 Da (mitochondrial enzyme form, gel filtration) [Ernst 2003]; 37800 Da (gel filtration) [Stagno 2007]
pH optimum in Trypanosoma brucei: 8 (assay at) [Stagno 2007, Aphasizhev 2007]
Temperature optimum in Trypanosoma brucei: 27 °C (assay at) [Stagno 2007, Aphasizhev 2007]
Storage in Trypanosoma brucei: protein remains stable at -20°C in 50% glycerol up to 3 months [Aphasizhev 2007]
Crystal structure in Trypanosoma brucei: purified recombinant N-terminally His-tagged TUT4, free or with bound 2'-deoxyribonucleoside, at a concentration of 10 mg/mL in 10 mM HEPES, pH 7.6, 70 mM KCl, 0.5 mM DTT, and in presence of 4 mM MgCl2 and 0.05 mM UTP, screening with commercial crystallization screens, vapor diffusion technique, 4°C, cryoprotection by 15% glycerol, X-ray diffraction structure determination and analysis at 2.0-2.4 A resolution [Stagno 2007]; small plate-like co-crystals of purified recombinant N-terminally His-tagged TbTUT4 and UTP grow in 100 mM sodium cacodylate (pH 6.5), 200 mM calcium acetate, 18% (w/v) PEG-8000, crystal structure reveals two significantly different conformations of this TUTase:one molecule is in a relatively open apo confirmation, whereas the other displays a more compact TUTase-UTP complex [Stagno 2007]; TUT4 in complex with UTP, X-ray diffraction structure analysis [Aphasizhev 2008]; structure of apoenzyme and in complex with UTP, to 1.56 A and 1.95 A resolution, respectively. Enzyme possesses a bridging domain, which extends from the C-terminal domain and makes hydrophobic contacts with the N-terminal domain, thereby creating a cavity adjacent to the UTP-binding site. Enzyme shows no appreciable conformational change upon UTP binding and apparently does not require RNA substrate to select a cognate nucleoside triphosphate. [Stagno 2010]
Cloning in Trypanosoma brucei: DNA sequence determination, mitochondrial enzyme, expression as His-tagged protein in Escherichia coli [Aphasizhev 2002]; DNA sequence determination, editosomal enzyme, expression as His-tagged protein in Escherichia coli [Ernst 2003]; expression of RET2 in Leishmania tarentolae cells as cytosolic enzyme by removing the mitochondrial targeting signal sequence [Aphasizhev 2003]; expressed in Escherichia coli BL-21 as a 6xHis tagged fusion protein [Stagno 2007]; TUT4, DNA and amino acid sequence determination and analysis, expression of N-terminally His-tagged wild-type and mutant TUT4 in Escherichia coli strain BL21(DE3) [Stagno 2007]; expression in Escherichia coli BL21(DE3) Codon Plus RIL, use of strains bearing additional tRNAs for expression of genes with G-rich codons is essential for RET1 expression [Aphasizhev 2007]; for recombinant expression in Escherichia coli BL21 the RET2 gene lacking 21 codons at the 5' end, which correspond to the mitochondria importation signal, is cloned into pET15+vector to generate N-terminal 6 His-RET2 fusion protein [Aphasizhev 2007]; TbRET2 fused with the affinity TAP tag at the C-terminus using pLew79 vector in 29-13 cell line [Aphasizhev 2007]; cloned in Trypanosoma brucei cells strain 29.13 [Zhelonkina 2006]; phylogenetic analysis, sequence comparison and signature motifs, overview [Aphasizhev 2008]
Purification in Trypanosoma brucei: recombinant His-tagged enzyme from Escherichia coli [Aphasizhev 2002, Ernst 2003]; recombinant TAP-tagged enzyme from Leishmania tarentolae cells [Aphasizhev 2003]; recombinant enzyme [Aphasizhev 2004]; recombinant His-tagged wild-type and mutant TUT4 from Escherichia coli strain BL21(DE3) by nickel affinity chromatography, ion exchange chromatography, and gel filtration [Stagno 2007]; expression and purification of 20S editosome-associated RET2 complex from Trypanosoma brucei by affinity isolation [Aphasizhev 2007]; recombinant RET1 from Trypanosoma brucei is purified by metal affinity chromatography (Talon metal affinity column), anion-exchange chromatography (HiTrap Q column) and loading onto a MonoS 5/5 column (final purification step), expected yield is 0.5 mg/liter of bacterial culture, it is important to maintain the concentration of KCl above 80 mM during purification, as protein tends to precipitate under low salt conditions [Aphasizhev 2007]; the recombinant expressed RET2 is purified by loading the protein extract onto a Talon affinity column and onto a HiTrap Sepharose S column, the expected protein yield is 1 mg of protein per liter of bacterial culture [Aphasizhev 2007]
Names used in Trypanosoma brucei: enzyme is a member of the DNA polymerase beta nucleotidyltransferase superfamily [Aphasizhev 2002]; 3' terminal uridylyl transferase [Ernst 2003, Aphasizhev 2003]; RET (i.e. RNA editing TUTase) [Aphasizhev 2003, Gott 2003]; TbTUT3 [Aphasizhev 2004]; 3'-terminal uridylyl transferase 1 [Nebohacova 2004]; TUTase 1 [Nebohacova 2004, Aphasizhev 2008]; the enzyme belongs to a large enzyme superfamily typified by DNA polymerase beta [Stagno 2007, Aphasizhev 2008]; TbTUT4 [Stagno 2007]; terminal uridylyltransferase [Stagno 2007]; TUT4 [Stagno 2007]; TUTase [Stagno 2007, Aphasizhev 2007, Aphasizhev 2008]; RET1 [Aphasizhev 2007, Aphasizhev 2008, Aphasizheva 2010]; RET2 [Aphasizhev 2007, Aphasizhev 2008, Ringpis 2010a, Ringpis 2010b]; terminal RNA uridylyltransferase [Aphasizhev 2007, Aphasizhev 2008]; TbMP57 TUTase [Zhelonkina 2006]; terminal U transferase (TUTase) [Zhelonkina 2006]; TUTase 2 [Aphasizhev 2008]; TUTase 3 [Aphasizhev 2008]; TUTase 4 [Aphasizhev 2008]; MEAT1 [Stagno 2010]; mitochondrial editosome-like complex associated TUTase 1 [Stagno 2010]; terminal uridylyl transferase [Stagno 2010]; RNA editing TUTase [Ringpis 2010a]

References:
[Aphasizhev 2002] Aphasizhev, R.; Sbicego, S.; Peris, M.; Jang, S.H.; Aphasizheva, I.; Simpson, A.M.; Rivlin, A.; Simpson, L. Trypanosome mitochondrial 3' terminal uridylyl transferase (TUTase): the key enzyme in U-insertion/deletion RNA editing (2002), Cell, 108, 637-648.
[Ernst 2003] Ernst, N.L.; Panicucci, B.; Igo, R.P., Jr.; Panigrahi, A.K.; Salavati, R.; Stuart, K. TbMP57 is a 3' terminal uridylyl transferase (TUTase) of the Trypanosoma brucei editosome (2003), Mol. Cell, 11, 1525-1536.
[Aphasizhev 2003] Aphasizhev, R.; Aphasizheva, I.; Simpson, L. A tale of two TUTases (2003), Proc. Natl. Acad. Sci. USA, 100, 10617-10622.
[Gott 2003] Gott, J.M. Two distinct roles for terminal uridylyl transferases in RNA editing (2003), Proc. Natl. Acad. Sci. USA, 100, 10583-10584.
[Aphasizhev 2004] Aphasizhev, R.; Aphasizheva, I.; Simpson, L. Multiple terminal uridylyltransferases of trypanosomes (2004), FEBS Lett., 572, 15-18.
[Nebohacova 2004] Nebohacova, M.; Maslov, D.A.; Falick, A.M.; Simpson, L. The effect of RNA interference down-regulation of RNA editing 3'-terminal uridylyl transferase (TUTase) 1 on mitochondrial de novo protein synthesis and stability of respiratory complexes in Trypanosoma brucei (2004), J. Biol. Chem., 279, 7819-7825.
[Stagno 2007] Stagno, J.; Aphasizheva, I.; Rosengarth, A.; Luecke, H.; Aphasizhev, R. UTP-bound and Apo structures of a minimal RNA uridylyltransferase (2007), J. Mol. Biol., 366, 882-899.
[Aphasizhev 2007] Aphasizhev, R.; Aphasizheva, I. RNA editing uridylyltransferases of trypanosomatids (2007), Methods Enzymol., 424, 55-73.
[Zhelonkina 2006] Zhelonkina, A.G.; OHearn, S.F.; Law, J.A.; Cruz-Reyes, J.; Huang, C.E.; Alatortsev, V.S.; Sollner-Webb, B. T. brucei RNA editing: action of the U-insertional TUTase within a U-deletion cycle (2006), RNA, 12, 476-487.
[Aphasizhev 2008] Aphasizhev, R.; Aphasizheva, I. Terminal RNA uridylyltransferases of trypanosomes (2008), Biochim. Biophys. Acta, 1779, 270-280.
[Stagno 2010] Stagno, J.; Aphasizheva, I.; Bruystens, J.; Luecke, H.; Aphasizhev, R. Structure of the mitochondrial editosome-like complex associated TUTase 1 reveals divergent mechanisms of UTP selection and domain organization (2010), J. Mol. Biol., 399, 464-475.
[Ringpis 2010a] Ringpis, G.E.; Aphasizheva, I.; Wang, X.; Huang, L.; Lathrop, R.H.; Hatfield, G.W.; Aphasizhev, R. Mechanism of U insertion RNA editing in trypanosome mitochondria: the bimodal TUTase activity of the core complex (2010), J. Mol. Biol., 399, 680-695.
[Ringpis 2010b] Ringpis, G.E.; Stagno, J.; Aphasizhev, R. Mechanism of U-insertion RNA editing in trypanosome mitochondria: characterization of RET2 functional domains by mutational analysis (2010), J. Mol. Biol., 399, 696-706.
[Aphasizheva 2010] Aphasizheva, I.; Aphasizhev, R. RET1-catalyzed uridylylation shapes the mitochondrial transcriptome in Trypanosoma brucei (2010), Mol. Cell. Biol., 30, 1555-1567.